EC 1.7.2.1: nitrite reductase (NO-forming) (BRENDA) (part 6 of 6)

Protein in Tetrasphaera jenkinsii Ben 74: A0A077MDD6 [Adhikari 2017]
Natural substrates and products in Tetrasphaera jenkinsii Ben 74: nitrite + ferrocytochrome c + 2 H+ -> nitric oxide + H2O + ferricytochrome c [Adhikari 2017]

Protein in Ralstonia pickettii 12J: Rpic_4015 (B2UHR8) [Hedison 2019]
Substrates and products in Ralstonia pickettii 12J: nitrite + reduced phenazine methosulfate -> NO + oxidized phenazine methosulfate [Hedison 2019]

Protein in Hyphomicrobium denitrificans 1NES1: HYPDE_25578 (N0B9M5) [Sasaki 2020]
Substrates and products in Hyphomicrobium denitrificans 1NES1: nitrite + reduced phenazine methosulfate -> NO + oxidized phenazine methosulfate [Sasaki 2020]

Protein in Mycobacterium tuberculosis ATCC 25177: yfiH (A5U4H6) (cf. EC 3.5.4.4) [Agrawal 2021]
Substrates and products in Mycobacterium tuberculosis ATCC 25177: nitrite + reduced electron donor -> NO + H2O + oxidized electron donor [Agrawal 2021]

Protein in Halomonas halodenitrificans: studied in [Silvestrini 1994]

Protein in Pseudoalteromonas haloplanktis TAC 125: studied in [Tsuda 2013]

References:
[Silvestrini 1994] Silvestrini, M.C.; Falcinelli, S.; Ciabatti, I.; Cutruzzola, F.; Brunori, M. Pseudomonas aeruginosa nitrite reductase (or cytochrome oxidase): an overview (1994), Biochimie, 76, 641-654.
[Tsuda 2013] Tsuda, A.; Ishikawa, R.; Koteishi, H.; Tange, K.; Fukuda, Y.; Kobayashi, K.; Inoue, T.; Nojiri, M. Structural and mechanistic insights into the electron flow through protein for cytochrome c-tethering copper nitrite reductase (2013), J. Biochem., 154, 51-60.
[Adhikari 2017] Adhikari, U.K.; Rahman, M.M. Comparative analysis of amino acid composition in the active site of nirk gene encoding copper-containing nitrite reductase (CuNiR) in bacterial spp (2017), Comput. Biol. Chem., 67, 102-113 .
[Hedison 2019] Hedison, T.M.; Shenoy, R.T.; Iorgu, A.I.; Heyes, D.J.; Fisher, K.; Wright, G.S.A.; Hay, S.; Eady, R.R.; Antonyuk, S.V.; Hasnain, S.S.; Scrutton, N.S. Unexpected roles of a tether harboring a tyrosine gatekeeper residue in modular nitrite reductase catalysis (2019), ACS Catal., 9, 6087-6099 .
[Sasaki 2020] Sasaki, D.; Watanabe, T.F.; Eady, R.R.; Garratt, R.C.; Antonyuk, S.V.; Hasnain, S.S. Structures of substrate- and product-bound forms of a multi-domain copper nitrite reductase shed light on the role of domain tethering in protein complexes (2020), IUCrJ, 7, 557-565 .
[Agrawal 2021] Agrawal, S.; Gample, S.; Yeware, A.; Sarkar, D. Novel gene similar to nitrite reductase (NO forming) plays potentially important role in the latency of tuberculosis (2021), Sci. Rep., 11, 19813 .